Molecular basis of SLPI in osteoarthritis (OA)
The Role of SLPI Gene-Mediated Inflammation in Osteoarthritis. Mahmuda Siddika Shefa, et al. Biomolecules. 2025 Jul;15(7). PMC12292347, F1

Molecular basis of SLPI in osteoarthritis (OA). This schematic illustrates the interplay between osteoarthritis-associated genes and the biological functions of Secretory Leukocyte Protease Inhibitor (SLPI) relevant to OA’s pathology. Key OA-related genes (COL2A1, MMP13, GDF5, SMAD3, ASPN, RUNX2, IL1RN, DVWA, PTGS2, CHST11) regulate cartilage structure, inflammation, and bone metabolism. SLPI, as a serine protease inhibitor, counteracts cartilage matrix degradation by inhibiting neutrophil elastase, cathepsin G, and proteinase 3, and it modulates inflammation through sequestration of inflammatory mediators like serum amyloid A and leukotriene B4. Together, these molecular pathways highlight SLPI’s potential role in preserving joint integrity and regulating inflammation, making it a promising target in OA research. Created in BioRender. Kim, W. (2025) https://BioRender.com/379fyp0

Possible Homo sapiens genes, matched automatically to the figure's text: COL2A1, RUNX2, IL1RN, MMP13, GDF5, PTGS2, SMAD3, ASPN, CHST11, SLPI
